PANX3: innate immunity interactions
Curated in InnateDB. Organism: Homo sapiens.

- EGR1 interacts with PANX3 (physical association; PANX3 dna). chromatin immunoprecipitation assay, prostate cancer cell line, PMID 19032775